Complex: AP1B1-AP1G2-AP1M1-AP1S1 complex
Species: Homo sapiens
Database: CORUM
Description: The clathrin-associated, heterotetrameric adaptor protein (AP) complexes, AP-1, AP-2, and AP-3, recognize signals in the cytosolic domains of transmembrane proteins, leading to their sorting to endosomes, lysosomes, lysosome-related organelles, and/or the basolateral membrane of polarized epithelial cells.
Synonyms: AP-1 complex (sigma 1A, mu1, beta1, gamma2)
Functions: vesicle-mediated transport
Cell line: M1 human fibroblasts
Purification: coimmunoprecipitation; comigration in sds page
Reference: PMID 21097499

Subunits (4):
- AP1B1 (adaptor related protein complex 1 subunit beta 1): AP-1 complex subunit beta-1
- AP1G2 (adaptor related protein complex 1 subunit gamma 2): AP-1 complex subunit gamma-like 2
- AP1M1 (adaptor related protein complex 1 subunit mu 1): AP-1 complex subunit mu-1
- AP1S1 (adaptor related protein complex 1 subunit sigma 1): AP-1 complex subunit sigma-1A
